# cathepsin E
EC 3.4.23.34
Class: Hydrolases > Acting on peptide bonds (peptidases) > Aspartic endopeptidases
Also called: slow-moving proteinase; erythrocyte membrane aspartic proteinase; SMP; EMAP; non-pepsin proteinase; cathepsin D-like acid proteinase; cathepsin E-like acid proteinase; cathepsin D-type proteinase

## Reaction
Similar to cathepsin D, but slightly broader specificity

## Comment
Found in stomach, spleen, erythrocyte membrane; not lysosomal. Pro-cathepsin E is an 86 kDa disulfide-linked dimer; activation or reduction produces monomer. In peptidase family A1 (pepsin A family)

## Orthologs
cathepsin E (CTSE, K01382): human CTSE

## History
EC 3.4.23.34 created 1992

## References
Lapresle C et al. Structural differences between rabbit cathepsin E and cathepsin D. Biol Chem Hoppe Seyler 367:523-6 (1986) PMID:3741628
Yonezawa S et al. Further studies on rat cathepsin E: subcellular localization and existence of the active subunit form. Arch Biochem Biophys 267:176-83 (1988) PMID:3058036
Jupp RA et al. Identification of the aspartic proteinases from human erythrocyte membranes and gastric mucosa (slow-moving proteinase) as catalytically equivalent to cathepsin E. Biochem J 254:895-8 (1988) PMID:3058118
Azuma T et al. Human gastric cathepsin E. Predicted sequence, localization to chromosome 1, and sequence homology with other aspartic proteinases. J Biol Chem 264:16748-53 (1989) PMID:2674141
